Reaction: an N-acylsphingosine + 2 an oxidized b-type cytochrome + 2 H2O = a dihydroceramide + 2 a reduced b-type cytochrome + O2
Not balanced or not checked.
Compounds:
- an N-acylsphingosine (MNXM1105909; metacycM:N-Acylsphingosine), C19H36NO3*, charge 0, SMILES [*]C(=O)N[C@@H](CO)[C@H](O)/C=C/CCCCCCCCCCCCC
- an oxidized b-type cytochrome (MNXM726594; metacycM:Cytochromes-B-Oxidized), C34H30FeN4O4*, charge -1, SMILES [*][Fe-]123N4C5=CC6=[N+]1C(=CC1=C(C=C)C(C)=C(C=C7C(C)=C(CCC(=O)[O-])C(=[N+]72)C=C4C(CCC(=O)[O-])=C5C)N13)C(C)=C6C=C
- H2O (WATER; mnx:WATER), H2O, charge 0, SMILES [H]O[H]
- a dihydroceramide (MNXM1108388; metacycM:CPD3DJ-82), C19H38NO3*, charge 0, SMILES [*]C(=O)N[C@@H](CO)[C@H](O)CCCCCCCCCCCCCCC
- a reduced b-type cytochrome (MNXM726611; metacycM:Cytochromes-B-Reduced), C34H30FeN4O4*, charge -2, SMILES [*][Fe-2]123N4C5=CC6=[N+]1C(=CC1=C(C=C)C(C)=C(C=C7C(C)=C(CCC(=O)[O-])C(=[N+]72)C=C4C(CCC(=O)[O-])=C5C)N13)C(C)=C6C=C
- O2 (MNXM735438; chebi:15379), O2, charge 0, SMILES O=O

The same reaction in each source database:
- MetaCyc: a dihydroceramide + dioxygen + 2 a ferrocytochrome b5 + 2 H+ => an N-acylsphingosine + 2 a ferricytochrome b5 + 2 H2O

Names: sphingolipid 4-desaturase
EC numbers: 1.14.19.17 (sphingolipid 4-desaturase)
Source identifiers: MetaCyc RXN-16332
MetaNetX MNXR120024
